Aclacinomycin N (cpd19900) in ModelSEED biochemistry

formula C42H56NO15, charge 1, mass 813.0; SMILES CC[C@@]1(O)C[C@H](O[C@H]2C[C@H]([NH+](C)C)[C@H](O[C@H]3C[C@H](O)[C@H](O[C@H]4CC[C@H](O)[C@H](C)O4)[C@H](C)O3)[C@H](C)O2)c2c(cc3c(c2O)C(=O)c2c(O)cccc2C3=O)[C@H]1C(=O)OC; InChIKey CPUWOKRFRYWIHK-BPPBZOKFSA-O

Synonyms: (1R,2R,4S)-2-ethyl-2,7-dihydroxy-1-(methoxycarbonyl)-6,11-dioxo-4-{[2,3,6-trideoxy-4-O-{2,6-dideoxy-4-O-[(2S,5S,6S)-5-hydroxy-6-methyltetrahydro-2H-pyran-2-yl]-alpha-L-lyxo-hexopyranosyl}-3-(dimethylammonio)-alpha-L-lyxo-hexopyranosyl]oxy}-1,2,3,4,6,11-hexahydrotetracen-5-olate

KEGG C18637; MetaCyc CPD-15528; ChEBI 77991

Formed in:
- dTDP-beta-L-rhodinose + Aclacinomycin S <=> H+ + dTDP + Aclacinomycin N (rxn46578)
Consumed in:
- Aclacinomycin N => Aclacinomycin S (rxn16174)
- O2 + Aclacinomycin N => H2O2 + Aclacinomycin A (rxn16175, EC 1.1.3.-, 1.1.3.45)